Pathway figure: HS GAGs regulate the Ang/Tie signaling pathway
Paper: Sulfated glycans engage the Ang/Tie pathway to regulate vascular development. Matthew E. Griffin, et al. Nat Chem Biol. ;17(2):178-186. PMC8087285, F10
Possible Mus musculus genes, matched automatically to the figure's text: hs, Ang4, Tie1

Caption: HS GAGs utilize two distinct binding modes to promote pathway activation. (a) Endothelial cell-associated HS GAGs recruit agonistic ligands Ang1 and Ang4 to form HS-Ang-Tie2 complexes and elicit downstream signaling. (b) HS GAGs also bind to the orphan receptor Tie1 to promote the Tie1-Tie2 interaction, which maintains Tie2 protein levels and prevents protein turnover at the cell surface to sustain downstream signaling.
